A human disease entry

## Genes
- ALS2 (alsin Rho guanine nucleotide exchange factor ALS2)

This disease is Infantile-onset ascending hereditary spastic paralysis.
KEGG disease H01172
Category: Nervous system disease

Infantile-onset ascending hereditary spastic paralysis (IAHSP) is a rare autosomal recessive early onset motor neuron disease caused by mutations in the gene ALS2. IAHSP is allelic to juvenile amyotrophic lateral sclerosis (JALS) and juvenile primary lateral sclerosis (JPLS). IAHSP can be distinguished from those two disorders by the association of an infantile onset, at the age of walking achievement, with an ascending progression during childhood but a long survival during adulthood.

## Classification
- Human diseases in ICD-11 classification > 08 Diseases of the nervous system > Spinal cord disorders excluding trauma > 8B44  Degenerative myelopathic disorders

## Cross-references
- ICD-11: 8B44.0Y
- MeSH: C537217
- OMIM: 607225

## References
- Eymard-Pierre E et al. Infantile-onset ascending hereditary spastic paralysis is associated with mutations in the alsin gene. Am J Hum Genet 71:518-27 (2002) doi:10.1086/342359
- Herzfeld T et al. Maternal uniparental heterodisomy with partial isodisomy of a chromosome 2 carrying a splice acceptor site mutation (IVS9-2A>T) in ALS2 causes infantile-onset ascending spastic paralysis (IAHSP). Neurogenetics 10:59-64 (2009) doi:10.1007/s10048-008-0148-y
